Caption: A schematic model of the signal transduction in DCs in response to C. krusei mannan C. krusei mannan activates TLR2/MyD88 signal in DCs and triggers apoptotic death. In parallel, the signal transduction through TLR2/MyD88 interferes with the production of IL-12 but promotes the production of IL-6, which consequently skews Th1/Th17 differentiation.
Paper: Cell wall mannan of Candida krusei mediates dendritic cell apoptosis and orchestrates Th17 polarization via TLR-2/MyD88-dependent pathway. Thu Ngoc Yen Nguyen, et al. Sci Rep. 2018;8:17123. PMC6244250, F8
Pathway figure: A schematic model of the signal transduction in DCs in response to C
